Ankrd11 (MGI:MGI:1924337)
Organism: Mus musculus
Type: Gene Ontology causal activity model

Annotated activities:
- Ankrd11 acts causally upstream of or within in utero embryonic development [mutant phenotype: PMID 17986521]
- Ankrd11 acts causally upstream of or within head morphogenesis [mutant phenotype: PMID 17986521]
- Ankrd11 acts causally upstream of or within bone development [mutant phenotype: PMID 17986521]
- Ankrd11 acts causally upstream of or within odontogenesis of dentin-containing tooth [sequence orthology: GO_REF:0000008]
- Ankrd11 acts causally upstream of or within face morphogenesis [sequence orthology: GO_REF:0000008]
- Ankrd11 acts causally upstream of or within skeletal system morphogenesis [sequence orthology: GO_REF:0000008]
- Ankrd11 acts causally upstream of or within tissue homeostasis [mutant phenotype: PMID 17986521]
- Ankrd11 has no recorded molecular function [no data found: GO_REF:0000015]
- Ankrd11 acts causally upstream of or within multicellular organism growth [mutant phenotype: PMID 17986521]
Other statements:
- Ankrd11 (located in nucleus) [sequence orthology: GO_REF:0000008]